Organism: Saccharomyces cerevisiae S288C
Source: Gene Ontology annotations (SGD)

Targets (1):
- MFA1 (S000002869), mating pheromone a: target of metalloendopeptidase activity, mutant phenotype, PMID 7569998

Protein: AXL1
Regulator gene: S000006326, Axl1p
